Cbx2 (MGI:MGI:88289)
Organism: Mus musculus
Type: Gene Ontology causal activity model

Annotated activities:
- Cbx2 has chromatin binding; input Hoxb8 [direct assay: PMID 16687444]
- Cbx2 acts causally upstream of or within negative regulation of transcription by RNA polymerase II [direct assay: PMID 9312051]
- Cbx2 has protein binding; input Bmi1 [physical interaction: PMID 9367786]
Other statements:
- Cbx2 (located in euchromatin) [direct assay: PMID 18311137]
- Cbx2 (located in heterochromatin) [direct assay: PMID 18311137]
- Cbx2 (part of PcG protein complex (part of femur)) [direct assay: PMID 9312051]
- Cbx2 (part of PcG protein complex) [direct assay: PMID 17001316]